Putative uncharacterized protein WNK2 (gene WNK2, UniProt A8MQ23, HMDBP09490, locus 9q22.3)

Organism: Homo sapiens
Type: enzyme
General function: Cell cycle control, cell division, chromosome partitioning

Associated metabolites:
Adenosine triphosphate; ADP

References:
PMID 15164053